MNXR132909: reaction in the MetaNetX namespace

Reaction: 1-Acenaphthalenol (MNXM163727) + NADP(+) (MNXM5) = 1-Ketoacenaphthalene (MNXM164028) + H(+) (MNXM1) + NADPH (MNXM738702)
Mass and charge balanced.
Compounds:
- 1-Acenaphthalenol (MNXM163727; envipathM:32de3cf4-e3e6-4168-956e-32fa5ddb0ce1/compound/289c71db-80e0-4143-af5d-9895a0ef9635), C12H10O, charge 0, SMILES OC1CC2=C3C(=CC=C2)C=CC=C31
- NADP(+) (MNXM5; chebi:58349), C21H25N7O17P3, charge -3, SMILES NC(=O)C1=CC=C[N+]([C@@H]2O[C@H](COP(=O)([O-])OP(=O)([O-])OC[C@H]3O[C@@H](N4C=NC5=C4N=CN=C5N)[C@H](OP(=O)([O-])[O-])[C@@H]3O)[C@@H](O)[C@H]2O)=C1
- 1-Ketoacenaphthalene (MNXM164028; envipathM:32de3cf4-e3e6-4168-956e-32fa5ddb0ce1/compound/6705bde4-53b4-4521-8011-100b18ebbcd7), C12H8O, charge 0, SMILES O=C1CC2=C3C(=CC=C2)C=CC=C13
- H(+) (MNXM1; mnx:PROTON), H, charge 1, SMILES [H+]
- NADPH (MNXM738702; chebi:57783), C21H26N7O17P3, charge -4, SMILES NC(=O)C1=CN([C@@H]2O[C@H](COP(=O)([O-])OP(=O)([O-])OC[C@H]3O[C@@H](N4C=NC5=C4N=CN=C5N)[C@H](OP(=O)([O-])[O-])[C@@H]3O)[C@@H](O)[C@H]2O)C=CC1
EC numbers: 1.1.1; 1.1.1.2 (alcohol dehydrogenase (NADP(+))); 1.1.1.213 (3alpha-hydroxysteroid dehydrogenase (Re-specific)); 1.1.1.50 (3alpha-hydroxysteroid 3-dehydrogenase (Si-specific)); 1.3.1.20 (trans-1,2-dihydrobenzene-1,2-diol dehydrogenase)

The same reaction in each source database:
- SABIO-RK 6729: NADP+ + Acenaphthen-1-ol = H+ + NADPH + 1-Acenaphthenone
